Organism: Homo sapiens

Subunits:
U6 snRNA-associated Sm-like protein LSm1 (LSM1, UniProt O15116). Plays a role in replication-dependent histone mRNA degradation. Binds specifically to the 3'-terminal U-tract of U6 snRNA.
U6 snRNA-associated Sm-like protein LSm2 (LSM2, UniProt Q9Y333). Binds specifically to the 3'-terminal U-tract of U6 snRNA. May be involved in pre-mRNA splicing.
U6 snRNA-associated Sm-like protein LSm3 (LSM3, UniProt P62310). Binds specifically to the 3'-terminal U-tract of U6 snRNA.
U6 snRNA-associated Sm-like protein LSm4 (LSM4, UniProt Q9Y4Z0). Binds specifically to the 3'-terminal U-tract of U6 snRNA.
U6 snRNA-associated Sm-like protein LSm5 (LSM5, UniProt Q9Y4Y9). Plays a role in U6 snRNP assembly and function. Binds to the 3' end of U6 snRNA, thereby facilitating formation of the spliceosomal U4/U6 duplex formation in vitro.
U6 snRNA-associated Sm-like protein LSm6 (LSM6, UniProt P62312). Component of LSm protein complexes, which are involved in RNA processing and may function in a chaperone-like manner, facilitating the efficient association of RNA processing factors with their substrates. Component of the cytoplasmic LSM1-LSM7 complex, which is thought to be involved in mRNA degradation by activating the decapping step in the 5'-to-3' mRNA decay pathway. Component of the nuclear LSM2-LSM8 complex, which is involved in splicing of nuclear mRNAs. LSM2-LSM8 associates with multiple snRNP complexes containing the U6 snRNA (U4/U6 di-snRNP, spliceosomal U4/U6.U5 tri-snRNP, and free U6 snRNP). It binds directly to the 3'-terminal U-tract of U6 snRNA and plays a role in the biogenesis and stability of the U6 snRNP and U4/U6 snRNP complexes. LSM2-LSM8 probably also is involved degradation of nuclear pre-mRNA by targeting them for decapping, and in processing of pre-tRNAs, pre-rRNAs and U3 snoRNA (By similarity).
U6 snRNA-associated Sm-like protein LSm7 (LSM7, UniProt Q9UK45). Binds specifically to the 3'-terminal U-tract of U6 snRNA and is probably a component of the spliceosome.

Enzyme or complex: LSm1-7 complex